MNXR144646: lipid phosphate phosphatase, yeast-specific

Reaction: Phosphatidate, yeast-specific + 100 phosphate = diacylglycerol-pyrophosphate + 100 H2O
Not balanced or not checked.
Compounds:
- Phosphatidate, yeast-specific (MNXM90650; seedM:cpd15276)
- phosphate (MNXM9; chebi:43474), HO4P, charge -2, SMILES [H]OP(=O)([O-])[O-]
- diacylglycerol-pyrophosphate (MNXM91563; seedM:cpd15229)
- H2O (WATER; mnx:WATER), H2O, charge 0, SMILES [H]O[H]

The same reaction in each source database:
- ModelSEED rxn09546 (lipid phosphate phosphatase, yeast-specific; LPP_SC): H2O + 0.01 diacylglycerol-pyrophosphate = Phosphate + H+ + 0.01 Phosphatidate, yeast-specific
